Reaction: dolichyl phosphate (MNXM1107957) + G10598 (MNXM9336) = G00007 (MNXM726491) + Dolichyl D-glucosyl phosphate (MNXM728547)
Not balanced or not checked.
Compounds:
- dolichyl phosphate (MNXM1107957; chebi:16214), C25H45O4P, charge 0, SMILES CC(C)=CCC/C(C)=C/CC/C(C)=C/CC/C(C)=C\CCC(C)CCOP(=O)(O)O
- G10598 (MNXM9336; keggG:G10598)
- G00007 (MNXM726491; keggG:G00007)
- Dolichyl D-glucosyl phosphate (MNXM728547; keggG:G10618)

The same reaction in each source database:
- KEGG: Dolichyl D-glucosyl phosphate + G00007 <=> Dolichyl phosphate + G10598

Names: dolichyl beta-D-glucosyl phosphate:D-Man-alpha-(1->2)-D-Man-alpha-(1->2)-D-Man-alpha-(1->3)-[D-Man-alpha-(1->2)-D-Man-alpha-(1->3)-[D-Man-alpha-(1->2)-D-Man-alpha-(1->6)]-D-Man-alpha-(1->6)]-D-Man-beta-(1->4)-D-GlcNAc-beta-(1->4)-D-GlcNAc-diphosphodolichol alpha-1,3-glucosyltransferase; dolichyl-P-Glc:Man9GlcNAc2-PP-dolichol alpha-1,3-glucosyltransferase
EC numbers: 2.4.1.267 (dolichyl-P-Glc:Man9GlcNAc2-PP-dolichol alpha-1,3-glucosyltransferase)
Source identifiers: KEGG R06262
MetaNetX MNXR110096
